Signalling family: TNF alpha signaling pathway
Organism: Drosophila melanogaster
Source: FlyPhoneDB2

Ligand -> receptor pairs (+ joins subunits):
egr -> grnd (high rank; annotation)
egr -> wgn (high rank; annotation)

Ligand-side genes: egr (Tumor necrosis factor family member eiger)
Receptor genes: grnd (Tumor necrosis factor receptor superfamily member grnd); wgn (Tumor necrosis factor receptor superfamily member wgn)